Ortholog: 3-dehydro-scyllo-inosose hydrolase
KEGG ortholog K22232
Symbol: iolN
EC: 3.7.1.-

[Reactions catalysed]
  3-Dehydro-scyllo-inosose + H2O <=> 5-Dehydro-L-gluconate (R11771)

[Pathways]
  Inositol phosphate metabolism (map00562)
  Metabolic pathways (map01100)

[Cross-references]
  COG: COG1402

[References]
  Rodionova IA et al. Novel inositol catabolic pathway in Thermotoga maritima. Environ Microbiol 15:2254-66 (2013) PMID:23441918
